Organism: Bos taurus
Type: enzyme
General function: Involved in ATP binding

Associated metabolites
ADP

Protein: RPS6KA3 protein (gene RPS6KA3, UniProt A5PJL4, BMDBP01222)